Protoporphyrin-IX biosynthesis in Bacillus anthracis

Class: Porphyrin-containing compound metabolism

Sub-pathway: 5-aminolevulinate from L-glutamyl-tRNA(Glu)
Step 1 of 2: Glutamyl-tRNA reductase, gene hemA (BA_4698), UniProt Q81LC5, EC 1.2.1.70
  (S)-4-amino-5-oxopentanoate + tRNA(Glu) + NADP(+) = L-glutamyl-tRNA(Glu) + NADPH + H(+) [RHEA:12344]
  Function: Catalyzes the NADPH-dependent reduction of glutamyl-tRNA(Glu) to glutamate 1-semialdehyde (GSA).
  Evidence for the pathway: by sequence model
Step 2 of 2: Glutamate-1-semialdehyde 2,1-aminomutase 1, gene hemL1 (BA_0531), UniProt Q81YV0, EC 5.4.3.8
  (S)-4-amino-5-oxopentanoate = 5-aminolevulinate [RHEA:14265]
  Cofactors: pyridoxal 5'-phosphate
  Location: Cytoplasm
  Evidence for the pathway: by sequence model
Step 2 of 2: Glutamate-1-semialdehyde 2,1-aminomutase 2, gene hemL2 (BA_4693), UniProt Q81LD0, EC 5.4.3.8
  (S)-4-amino-5-oxopentanoate = 5-aminolevulinate [RHEA:14265]
  Cofactors: pyridoxal 5'-phosphate
  Location: Cytoplasm
  Evidence for the pathway: by sequence model

Sub-pathway: coproporphyrinogen-III from 5-aminolevulinate
Step 2 of 4: Porphobilinogen deaminase, gene hemC (BA_4696), UniProt Q81LC7, EC 2.5.1.61
  4 porphobilinogen + H2O = hydroxymethylbilane + 4 NH4(+) [RHEA:13185]
  Cofactors: dipyrromethane
  Function: Tetrapolymerization of the monopyrrole PBG into the hydroxymethylbilane pre-uroporphyrinogen in several discrete steps.
  Evidence for the pathway: by sequence model
Step 4 of 4: Uroporphyrinogen decarboxylase, gene hemE (BA_1070), UniProt Q81U23, EC 4.1.1.37
  uroporphyrinogen III + 4 H(+) = coproporphyrinogen III + 4 CO2 [RHEA:19865]
  Location: Cytoplasm
  Evidence for the pathway: by sequence model
